ginsenoside Rc (cpd32510) in ModelSEED biochemistry

formula C53H90O22, charge 0, mass 1079.281; SMILES CC(C)=CCCC(C)(O[C@@H]1O[C@H](CO[C@@H]2O[C@@H](CO)[C@H](O)[C@H]2O)[C@@H](O)[C@H](O)[C@H]1O)[C@H]1CC[C@]2(C)[C@@H]1[C@H](O)C[C@@H]1[C@@]3(C)CC[C@H](O[C@@H]4O[C@H](CO)[C@@H](O)[C@H](O)[C@H]4O[C@@H]4O[C@H](CO)[C@@H](O)[C@H](O)[C@H]4O)C(C)(C)[C@@H]3CC[C@]12C; InChIKey JDCPEKQWFDWQLI-LUQKBWBOSA-N

Synonyms: 20-[alpha-L-arabinofuranosyl-(1->2)-beta-D glucopyranosyloxy]-3beta-[beta-D-glucopyranosyl-(1->2)-beta-D glucopyranosyloxy]dammar-24-en-12beta-ol; panaxoside RC

MetaCyc CPD-15452

Consumed in:
- 2 H2O + ginsenoside Rc => 2 D-Glucose + ginsenoside C-Mc (rxn42209)
- H2O + ginsenoside Rc <=> L-Arabinofuranose + ginsenoside Rd (rxn43199)
- 2 H2O + ginsenoside Rc => D-Glucose + L-Arabinofuranose + ginsenoside F2 (rxn44525)
- H2O + ginsenoside Rc => D-Glucose + ginsenoside C-Mc1 (rxn45731)